Organism: Homo sapiens
Source: DisGeNet, disease

Members (9):
1. ARID1A, ARID1B, ARID2, SMARCA1, SMARCA2, SMARCA4, SMARCB1, SMARCE1, SOX11

Category: Coffin-Siris syndrome